mineralocorticoid biosynthesis (MetaCyc pathway)

8 reactions in ModelSEED biochemistry, ordered through shared intermediates.

1. NADPH + O2 + H+ + Progesterone => H2O + NADP + DOC
  progesterone 21-hydroxylase, rxn26987; EC 1.14.99.10
2. NADPH + O2 + H+ + DOC => H2O + NADP + Corticosterone
  11-deoxycorticosterone hydroxylase, rxn26988; EC 1.14.15.4
3. NADPH + O2 + H+ + Corticosterone => H2O + NADP + 18-Hydroxycorticosterone
  corticosterone 18-hydroxylase, rxn26989; EC 1.14.15.5
4. NADPH + O2 + H+ + 18-Hydroxycorticosterone => 2 H2O + NADP + Aldosterone
  18-hydroxycorticosterone 18-methyl oxidase, rxn26990; EC 1.14.15.5
5. O2 + 2 H+ + Progesterone + 2 Reduced-adrenal-ferredoxins <=> H2O + DOC + 2 Oxidized-adrenal-ferredoxins
  unnamed reaction, rxn47000
6. O2 + 2 H+ + DOC + 2 Reduced-adrenal-ferredoxins <=> H2O + Corticosterone + 2 Oxidized-adrenal-ferredoxins
  unnamed reaction, rxn40806; EC 1.14.15.4
7. O2 + 2 H+ + Corticosterone + 2 Reduced-adrenal-ferredoxins <=> H2O + 2 Oxidized-adrenal-ferredoxins
  unnamed reaction, rxn45381
8. O2 + 2 H+ + 18-Hydroxycorticosterone + 2 Reduced-adrenal-ferredoxins <=> 2 H2O + Aldosterone + 2 Oxidized-adrenal-ferredoxins
  unnamed reaction, rxn41844; EC 1.14.15.5

Classes: Hormone Biosynthesis

Contained in: superpathway of steroid hormone biosynthesis